A biosynthetic gene cluster
Organism: Sphingomonas lacus (NCBI taxon 1355329)
Biosynthetic class: saccharide; terpene
Locus: KF724895.1
Annotation: completeness unknown, quality questionable, entry retired (Entry is spread over multiple contigs).

Entry split over two contigs: KF724895.1, and KF724896.1

References: PMID 25193422

This cluster makes astaxanthin dideoxyglycoside (MIBiG BGC0001086).

Compounds
astaxanthin dideoxyglycoside